MNXR131509: glucan 1,3-beta-glucosidase

Reaction: Unknown (MNXM1104963) = Pustulan (MNXM168941) + H2O (WATER)
Not balanced or not checked.
Compounds:
- Unknown (MNXM1104963; sabiorkM:7)
- Pustulan (MNXM168941; sabiorkM:28001)
- H2O (WATER; mnx:WATER), H2O, charge 0, SMILES [H]O[H]
EC numbers: 3.2.1.58 (glucan 1,3-beta-glucosidase); 3.2.1.75 (glucan endo-1,6-beta-glucosidase)

The same reaction in each source database:
- SABIO-RK 12791: H2O + Pustulan = Unknown
